Herb-target-signaling pathway interaction network
Guizhi Fuling Decoction inhibiting the PI3K and MAPK pathways in breast cancer cells revealed by HTS2 technology and systems pharmacology. Yifei Dai, et al. Comput Struct Biotechnol J. 2020;18:1121-1136. PMC7260686, F5

The herb-target-signaling pathway interaction network.

Automatic matches of the figure's words to Homo sapiens gene names (unchecked): MYC, PGF, EGFR, AKT3, WNT11, FZD2, VEGFA, VEGFC, BMP2, HRAS, IL6, TERT, FZD7, HMOX1, GRB2, BMP4, CBL, MAX, PTCH1, BCR, FOS, TGFBR2, RB1, WNT3, AR
